Regulon: Rv2282c regulon
Species: Mycobacterium tuberculosis H37Rv
Database: Abasy Atlas
Regulator gene: LysR family HTH-type transcriptional regulator

Activated targets (1):
- Rv2282c, LysR family HTH-type transcriptional regulator: weak evidence
